Cgas (MGI:MGI:2442261)
Organism: Mus musculus
Type: Gene Ontology causal activity model

Annotated activities:
- Cgas acts causally upstream of or within regulation of immune response [PMID 26371324]
- Cgas acts causally upstream of or within determination of adult lifespan [PMID 26371324]
- Cgas acts causally upstream of or within regulation of T cell activation [PMID 26371324]
- Cgas acts causally upstream of or within regulation of immunoglobulin production [PMID 26371324]
- Cgas acts causally upstream of or within regulation of type I interferon production [PMID 26371324]